Ortholog: penicillin-binding protein 1A
KEGG ortholog K05366
Symbol: mrcA
EC: 2.4.99.28, 3.4.16.4

## Pathways
  Peptidoglycan biosynthesis (map00550)
  Metabolic pathways (map01100)
  beta-Lactam resistance (map01501)

## Functional classification
  KEGG Orthology (KO) > Brite Hierarchies > Protein families: metabolism > Glycosyltransferases
  KEGG Orthology (KO) > Brite Hierarchies > Protein families: metabolism > Peptidoglycan biosynthesis and degradation proteins
  Enzymes > 2. Transferases > 2.4  Glycosyltransferases > 2.4.99  Transferring other glycosyl groups > 2.4.99.28  peptidoglycan glycosyltransferase
  Enzymes > 3. Hydrolases > 3.4  Acting on peptide bonds (peptidases) > 3.4.16  Serine-type carboxypeptidases > 3.4.16.4  serine-type D-Ala-D-Ala carboxypeptidase
  Glycosyltransferases > Polysaccharide > Bacterial polysaccharide (excluding LPS)
  Peptidoglycan biosynthesis and degradation proteins > Peptidoglycan biosynthesis and degradation > Glycosyltransferase/DD-Transpeptidase (Class A PBP)

## Genes in model organisms
  Escherichia coli K-12 MG1655: mrcA
  Bacillus subtilis subsp. subtilis 168: ponA
  Pseudomonas aeruginosa PAO1: ponA
  Synechocystis sp. PCC 6803: ponA

## Cross-references
  COG: COG0744
  GO: 0008658 0008955 0009002
  CAZy: GT51

## References
  Ishino F et al. Dual enzyme activities of cell wall peptidoglycan synthesis, peptidoglycan transglycosylase and penicillin-sensitive transpeptidase, in purified preparations of Escherichia coli penicillin-binding protein 1A. Biochem Biophys Res Commun 97:287-93 (1980) PMID:7006606
